Target: JPH1
Organism: Homo sapiens
Identifier: Q9HDC5
Protein name: Junctophilin-1

Regulation collected from pathway and interaction resources:
1. AR (Androgen receptor) regulates transcription of JPH1 [HTRIdb; PMID 20610535]

Intercellular roles and location: intracellular, intracellular intercellular related, plasma membrane, transmembrane, transmembrane predicted